Organism: Homo sapiens

Receptors in cell-cell communication lists:
- AR (Androgen receptor): listed by NicheNet v1; predicted
- CD44 (CD44 antigen): listed by NicheNet v1; predicted
- CDH1 (Cadherin-1): listed by NicheNet v1; predicted
- DAB2 (Disabled homolog 2): listed by NicheNet v1; predicted
- DSG2 (Desmoglein-2): listed by NicheNet v1; predicted
- FAS (Tumor necrosis factor receptor superfamily member 6): listed by NicheNet v1; predicted
- ITPR1 (Inositol 1,4,5-trisphosphate-gated calcium channel ITPR1): listed by NicheNet v1; predicted
- ITPR3 (Inositol 1,4,5-trisphosphate-gated calcium channel ITPR3): listed by NicheNet v1; predicted
- LRP1 (Prolow-density lipoprotein receptor-related protein 1): listed by ConnectomeDB2025; PMID 36028175
- NTRK1 (High affinity nerve growth factor receptor): listed by NicheNet v1; predicted
- PGR (Progesterone receptor): listed by NicheNet v1; predicted

Ligand: HMGB2
Protein name: High mobility group protein B2